TEX44
Organism: Homo sapiens
Identifier: Q53QW1
Protein name: Testis-expressed protein 44

Regulation collected from pathway and interaction resources:
Binding partners, no direction known: CPT1B [HuRI, IntAct; PMID 25416956, 32296183]

Intercellular roles and location: intracellular